Organism: Mus musculus
Source: CORUM 5.0

Subunits:
1. Hdac1
2. Hspa2
3. Inpp5d
4. Kctd19

Complex: Ship1-Hdac1-Hspa2-Kctd19 complex